# RUN and FYVE domain-containing protein 1 (gene RUFY1, UniProt Q96T51, HMDBP08571, locus 5q35.3); also called FYVE-finger protein EIP1, La-binding protein 1, Rab4-interacting protein, Zinc finger FYVE domain-containing protein 12

Organism: Homo sapiens
Location: Cytoplasm; Peripheral membrane protein; Early endosome membrane
General function: Involved in zinc ion binding
Specific function: Binds phospholipid vesicles containing phosphatidylinositol 3-phosphate and participates in early endosomal trafficking
Domains: FYVE (PF01363), RUN (PF02759)

## Associated metabolites
Guanosine triphosphate

## Gene Ontology
Function: ion binding; protein binding; zinc ion binding; transition metal ion binding; binding; metal ion binding; cation binding

## References
PMID 14702039, PMID 15489334, PMID 17525332, PMID 16959974, PMID 11877430, PMID 14617813